Reaction: D-Glyceraldehyde 3-phosphate + Phosphate + NAD+ <-> Glycerate 1,3-bisphosphate + NADH + H+ (SABIO-RK) (part 2 of 2)

Mus musculus: glyceraldehyde-3-phosphate dehydrogenase (phosphorylating) (EC 1.2.1.12), Gapdh (P16858). Source: Identification of a critical lysine residue at the active site in glyceraldehyde-3-phosphate dehydrogenase of Ehrlich ascites carcinoma cell. Comparison with the rabbit muscle enzyme (PMID 11732997).
  - D-Glyceraldehyde 3-phosphate + NAD+ + Phosphate => Glycerate 1,3-bisphosphate + H+ + NADH; tissue Ehrlich ascites tumor cell; rate law Competitive inhibition; pH 8.5; Km(NAD+) 4e-05 M, Ki(NADH) 1e-05 M, concentration(NAD+) 0.0002 M, concentration(D-Glyceraldehyde 3-phosphate) 0.0001 M, Km(D-Glyceraldehyde 3-phosphate) 4e-05 M
Oryctolagus cuniculus: glyceraldehyde-3-phosphate dehydrogenase (phosphorylating) (EC 1.2.1.12), GAPDH (P46406). Source: Interaction between D-glyceraldehyde-3-phosphate dehydrogenase and 3-phosphoglycerate kinase and its functional consequences (PMID 1544404).
  - NADH + H+ + Glycerate 1,3-bisphosphate => NAD+ + Phosphate + D-Glyceraldehyde 3-phosphate; tissue skeletal muscle; cofactor Mg2+; pH 7.6, 22 °C; concentration(Mg2+) 0.007 M, concentration(NADH) 0.0005 M, Km(Glycerate 1,3-bisphosphate) 1.67e-05 M
Oryctolagus cuniculus: glyceraldehyde-3-phosphate dehydrogenase (phosphorylating) (EC 1.2.1.12), GAPDH (P46406). Source: The cytosolic and glycosomal glyceraldehyde-3-phosphate dehydrogenase from Trypanosoma brucei. Kinetic properties and comparison with homologous enzymes (PMID 2040304).
  - Phosphate + NAD+ + D-Glyceraldehyde 3-phosphate => NADH + Glycerate 1,3-bisphosphate + H+; tissue muscle; pH 7.6, 25 °C; concentration(Phosphate) 0.01 M, concentration(D-Glyceraldehyde 3-phosphate) 0 to 0.00078 M, Vmax 0.001217 ± 3.333e-05 katal g^-1, Km(NAD+) 6e-05 ± 1e-05 M, concentration(NAD+) 0 to 0.002 M, Km(D-Glyceraldehyde 3-phosphate) 8.2e-05 ± 9e-06 M
  - Glycerate 1,3-bisphosphate + H+ + NADH => Phosphate + D-Glyceraldehyde 3-phosphate + NAD+; tissue muscle; pH 7.6, 25 °C; Km(NADH) 1.2e-05 ± 2e-06 M, Vmax 0.0007667 ± 0.0001167 katal g^-1, Km(Glycerate 1,3-bisphosphate) 0.00013 ± 4e-05 M, concentration(NADH) 0 to 0.0004 M, concentration(Glycerate 1,3-bisphosphate) 0.001 to 0.002 M
  - Phosphate + D-Glyceraldehyde 3-phosphate + NAD+ => NADH + Glycerate 1,3-bisphosphate + H+; tissue muscle; inhibited by Pentalenolactone; concentration(Pentalenolactone) 2e-06 M, concentration(D-Glyceraldehyde 3-phosphate) 0.0008 M, concentration(NAD+) 0.0024 M, concentration(Phosphate) 0.01 M, IC50(Pentalenolactone) 5e-07 M
Oryctolagus cuniculus: glyceraldehyde-3-phosphate dehydrogenase (phosphorylating) (EC 1.2.1.12), GAPDH (P46406). Source: Isolation and characterization of glyceraldehyde-3-phosphate dehydrogenase from human erythrocyte membranes (PMID 229773).
  - Phosphate + NAD+ + D-Glyceraldehyde 3-phosphate => NADH + Glycerate 1,3-bisphosphate + H+; tissue muscle; rate law Michaelis-Menten; pH 8.6, 23 °C; concentration(NAD+) 0 to 0.002 M, concentration(Phosphate) 0.05 M, concentration(D-Glyceraldehyde 3-phosphate) 0.002 M, Kd(NAD+) 1.7e-05 M, Km(NAD+) 5e-05 M
  - NAD+ + Phosphate + D-Glyceraldehyde 3-phosphate => NADH + Glycerate 1,3-bisphosphate + H+; tissue muscle; rate law Michaelis-Menten; pH 8.6, 23 °C; Km(D-Glyceraldehyde 3-phosphate) 0.000166 M, concentration(Phosphate) 0.05 M, concentration(D-Glyceraldehyde 3-phosphate) 0 to 0.002 M, concentration(NAD+) 0.002 M
Oryctolagus cuniculus: glyceraldehyde-3-phosphate dehydrogenase (phosphorylating) (EC 1.2.1.12), GAPDH (P46406). Source: An examination of the role of arginine residues in the functioning of D-glyceraldehyde-3-phosphate dehydrogenase (PMID 2669976).
  - NAD+ + D-Glyceraldehyde 3-phosphate + Phosphate => NADH + H+ + Glycerate 1,3-bisphosphate; tissue muscle; pH 8.9, 20 °C; concentration(NAD+) 8e-06 to 0.0001 M, Km(NAD+) 1.3e-05 ± 7e-07 M, concentration(D-Glyceraldehyde 3-phosphate) 0.001 M
  - NAD+ + D-Glyceraldehyde 3-phosphate + Phosphate => H+ + NADH + Glycerate 1,3-bisphosphate; tissue muscle; pH 8.9, 20 °C; concentration(D-Glyceraldehyde 3-phosphate) 0.001 M, Km(NAD+) 2.1e-05 ± 2e-06 M, concentration(NAD+) 8e-06 to 0.0001 M
  - NAD+ + D-Glyceraldehyde 3-phosphate + Phosphate => Glycerate 1,3-bisphosphate + H+ + NADH; tissue muscle; rate law Competitive inhibition; pH 8.9, 20 °C; Ki(NADH) 9.8e-06 ± 5e-07 M, concentration(NADH) 1.5e-05 M, concentration(D-Glyceraldehyde 3-phosphate) 0.001 M, concentration(NAD+) 8e-06 to 0.0001 M
  - Phosphate + D-Glyceraldehyde 3-phosphate + NAD+ => H+ + NADH + Glycerate 1,3-bisphosphate; tissue muscle; rate law Competitive inhibition; pH 8.9, 20 °C; concentration(D-Glyceraldehyde 3-phosphate) 0.001 M, concentration(NAD+) 8e-06 to 0.0001 M, Ki(NADH) 1.4e-05 ± 2e-06 M, concentration(NADH) 1.5e-05 M
  - NAD+ + D-Glyceraldehyde 3-phosphate + Phosphate => Glycerate 1,3-bisphosphate + NADH + H+; tissue muscle; pH 8.9, 20 °C; Km(Phosphate) 0.00032 ± 1.6e-05 M, concentration(Phosphate) 0.0001 to 0.005 M, concentration(D-Glyceraldehyde 3-phosphate) 0.001 M, concentration(NAD+) 0.001 M
  - NAD+ + Phosphate + D-Glyceraldehyde 3-phosphate => H+ + Glycerate 1,3-bisphosphate + NADH; tissue muscle; pH 8.9, 20 °C; Km(Phosphate) 0.00033 ± 3e-05 M, concentration(NAD+) 0.001 M, concentration(D-Glyceraldehyde 3-phosphate) 0.001 M, concentration(Phosphate) 0.0001 to 0.005 M
  - D-Glyceraldehyde 3-phosphate + Phosphate + NAD+ => Glycerate 1,3-bisphosphate + NADH + H+; tissue muscle; pH 8.9, 20 °C; concentration(NAD+) 0.001 M, Km(Arsenate) 4.6e-05 ± 3e-06 M, concentration(D-Glyceraldehyde 3-phosphate) 0.001 M, concentration(Arsenate) 3e-05 to 0.0033 M
  - Phosphate + NAD+ + D-Glyceraldehyde 3-phosphate => Glycerate 1,3-bisphosphate + NADH + H+; tissue muscle; pH 8.9, 20 °C; concentration(NAD+) 0.001 M, concentration(Arsenate) 3e-05 to 0.0033 M, Km(Arsenate) 4.6e-05 ± 5e-06 M, concentration(D-Glyceraldehyde 3-phosphate) 0.001 M
Oryctolagus cuniculus: glyceraldehyde-3-phosphate dehydrogenase (phosphorylating) (EC 1.2.1.12), GAPDH (P46406). Source: D-glyceraldehyde-3-phosphate dehydrogenase subunit cooperativity studied using immobilized enzyme forms (PMID 3179321).
  - Phosphate + D-Glyceraldehyde 3-phosphate + NAD+ => Glycerate 1,3-bisphosphate + H+ + NADH; tissue skeletal muscle; inhibited by Dimethylglyoxal; concentration(Enzyme) 1.36e-06 M, Kd(NAD+) 2e-06 M, concentration(NAD+) 1e-06 M, concentration(2,3-Butanedione) 0.007 M
  - Phosphate + NAD+ + D-Glyceraldehyde 3-phosphate => H+ + NADH + Glycerate 1,3-bisphosphate; tissue skeletal muscle; inhibited by Dimethylglyoxal; Kd(NAD+) 3.4e-06 M, concentration(2,3-Butanedione) 0.007 M, concentration(Enzyme) 1.36e-06 M, concentration(NAD+) 3e-06 M
  - Phosphate + D-Glyceraldehyde 3-phosphate + NAD+ => H+ + Glycerate 1,3-bisphosphate + NADH; tissue skeletal muscle; inhibited by Dimethylglyoxal; concentration(Enzyme) 1.36e-06 M, concentration(2,3-Butanedione) 0.007 M, Kd(NAD+) 1.8e-06 M, concentration(NAD+) 6e-06 M
  - D-Glyceraldehyde 3-phosphate + Phosphate + NAD+ => Glycerate 1,3-bisphosphate + H+ + NADH; tissue skeletal muscle; inhibited by Dimethylglyoxal; concentration(NAD+) 6.8e-07 M, concentration(2,3-Butanedione) 0.007 M, concentration(Enzyme) 1.36e-06 M, Kd(NAD+) 6e-07 M
  - NAD+ + Phosphate + D-Glyceraldehyde 3-phosphate => Glycerate 1,3-bisphosphate + NADH + H+; tissue skeletal muscle; inhibited by Dimethylglyoxal; concentration(Enzyme) 1.36e-06 M, concentration(2,3-Butanedione) 0.007 M, Kd(NAD+) 9.8e-07 M, concentration(NAD+) 1.36e-06 M
Oryctolagus cuniculus: glyceraldehyde-3-phosphate dehydrogenase (phosphorylating) (EC 1.2.1.12), GAPDH (P46406). Source: A simple approach to identify the mechanism of intermediate transfer: enzyme system related to triose phosphate metabolism (PMID 3620481).
  - NAD+ + Phosphate + D-Glyceraldehyde 3-phosphate => Glycerate 1,3-bisphosphate + H+ + NADH; tissue skeletal muscle; pH 8.5, 25 °C; concentration(D-Glyceraldehyde 3-phosphate) 6e-07 M, concentration(NAD+) 0.006 M, Km(D-Glyceraldehyde 3-phosphate) 0.0013 M
Palinurus versicolor: glyceraldehyde-3-phosphate dehydrogenase (phosphorylating) (EC 1.2.1.12), P56649. Source: Comparison of inactivation and conformational changes of D-glyceraldehyde-3-phosphate dehydrogenase during thermal denaturation (PMID 2331488).
  - D-Glyceraldehyde 3-phosphate + Phosphate + NAD+ => NADH + Glycerate 1,3-bisphosphate + H+; tissue muscle; concentration(Enzyme) 1.4e-07 M, concentration(NAD+) 0.00025 M, rate const. 0.00015 s^-1, concentration(D-Glyceraldehyde 3-phosphate) 0.00025 M
  - D-Glyceraldehyde 3-phosphate + Phosphate + NAD+ => NADH + Glycerate 1,3-bisphosphate + H+; tissue muscle; concentration(D-Glyceraldehyde 3-phosphate) 0.00025 M, rate const. 0.00065 s^-1, concentration(NAD+) 0.00025 M, concentration(Enzyme) 1.4e-07 M
Pinus sylvestris: glyceraldehyde-3-phosphate dehydrogenase (phosphorylating) (EC 1.2.1.12), GAPC (P34924). Source: Gene structure, expression in Escherichia coli and biochemical properties of the NAD+ -dependent glyceraldehyde-3-phosphate dehydrogenase from Pinus sylvestris chloroplasts (PMID 9583948).
  - Phosphate + D-Glyceraldehyde 3-phosphate + NAD+ => H+ + Glycerate 1,3-bisphosphate + NADH; tissue seedling; recombinant; 20 °C; Km(D-Glyceraldehyde 3-phosphate) 0.000344 M, concentration(NAD+) 0.00025 M, specific enz. activity 0.001483 katal g^-1, concentration(D-Glyceraldehyde 3-phosphate) 5e-06 to 0.0005 M
  - NAD+ + Phosphate + D-Glyceraldehyde 3-phosphate => Glycerate 1,3-bisphosphate + H+ + NADH; tissue seedling; recombinant; 20 °C; concentration(D-Glyceraldehyde 3-phosphate) 0.001 M, concentration(NAD+) 5e-06 to 0.0005 M, specific enz. activity 0.001483 katal g^-1, Km(NAD+) 6.2e-05 M
Pisum sativum: glyceraldehyde-3-phosphate dehydrogenase (phosphorylating) (EC 1.2.1.12), GAPC1 (P34922). Source: Comparative enzymology of the glyceraldehyde 3-phosphate dehydrogenases from pisum sativum (PMID 16658880).
  - Phosphate + NAD+ + D-Glyceraldehyde 3-phosphate => Glycerate 1,3-bisphosphate + NADH + H+; tissue shoot; pH 8.5, 25 °C; Km(D-Glyceraldehyde 3-phosphate) 8e-05 M, concentration(NAD+) 0 to 0.0005 M, Km(NAD+) 7.8e-05 M, concentration(D-Glyceraldehyde 3-phosphate) 0 to 0.004 M
Pisum sativum: glyceraldehyde-3-phosphate dehydrogenase (NADP+) (EC 1.2.1.9), GAPN (P81406). Source: D-glyceraldehyde 3-phosphate dehydrogenases of higher plants (PMID 4387009).
  - H+ + Glycerate 1,3-bisphosphate + NADH => Phosphate + D-Glyceraldehyde 3-phosphate + NAD+; tissue seedling; rate law Michaelis-Menten; pH 8.5, 25 °C; concentration(Glycerate 1,3-bisphosphate) 0.0001 to 0.00213 M, Km(Glycerate 1,3-bisphosphate) 4.45e-06 M, concentration(NADH) 0.0002 M
  - Glycerate 1,3-bisphosphate + NADH + H+ => D-Glyceraldehyde 3-phosphate + NAD+ + Phosphate; tissue shoot; rate law Michaelis-Menten; pH 8.5, 25 °C; concentration(Glycerate 1,3-bisphosphate) 0.0001 to 0.00213 M, Km(Glycerate 1,3-bisphosphate) 1.57e-06 M, concentration(NADH) 0.0002 M
  - H+ + NADH + Glycerate 1,3-bisphosphate => NAD+ + D-Glyceraldehyde 3-phosphate + Phosphate; tissue seedling; rate law Michaelis-Menten; pH 8.5, 25 °C; concentration(NADH) 0.00023 to 0.00233 M, Km(NADH) 3.2e-06 M, concentration(Glycerate 1,3-bisphosphate) 6e-05 M
  - Glycerate 1,3-bisphosphate + NADH + H+ => NAD+ + Phosphate + D-Glyceraldehyde 3-phosphate; tissue shoot; rate law Michaelis-Menten; pH 8.5, 25 °C; concentration(NADH) 0.00023 to 0.00233 M, Km(NADH) 8e-06 M, concentration(Glycerate 1,3-bisphosphate) 6e-05 M
Rattus norvegicus: glyceraldehyde-3-phosphate dehydrogenase (phosphorylating) (EC 1.2.1.12). Source: Permeabilization of animal cells for kinetic studies of intracellular enzymes: In situ behavior of the glycolytic enzymes of erythrocytes (PMID 6450416).
  - Phosphate + D-Glyceraldehyde 3-phosphate + NAD+ => NADH + H+ + Glycerate 1,3-bisphosphate; tissue erythrocyte; pH 7.4, 37 °C; Km(NAD+) 0.00018 M, Vmax 8.55e-08 katal g^-1, Km(D-Glyceraldehyde 3-phosphate) 0.0003 M, Km(Phosphate) 0.01 M
  - D-Glyceraldehyde 3-phosphate + NAD+ + Phosphate => NADH + Glycerate 1,3-bisphosphate + H+; tissue erythrocyte; pH 7.4, 37 °C; Km(D-Glyceraldehyde 3-phosphate) 0.0003 M, Km(NAD+) 5e-05 M, Km(Phosphate) 0.01 M, Vmax 1.5e-07 katal g^-1
Rattus norvegicus: glyceraldehyde-3-phosphate dehydrogenase (phosphorylating) (EC 1.2.1.12), Gapdh (P04797). Source: Control of glucose utilization in working perfused rat heart (PMID 7929251).
  - D-Glyceraldehyde 3-phosphate + NAD+ + Phosphate => Glycerate 1,3-bisphosphate + H+ + NADH; tissue heart; rate law Michaelis-Menten; pH 7.2, 38 °C; Vmax 0.00535 ± 0.0004783 M s^-1, Km(D-Glyceraldehyde 3-phosphate) 4.2e-05 M
  - Phosphate + NAD+ + D-Glyceraldehyde 3-phosphate => H+ + Glycerate 1,3-bisphosphate + NADH; tissue heart; rate law Michaelis-Menten; pH 7.2, 38 °C; concentration(Phosphate) 0.005 M, Vmax 0.00535 ± 0.0004783 M s^-1, Km(NAD+) 5.8e-05 M
  - NAD+ + Phosphate + D-Glyceraldehyde 3-phosphate => H+ + Glycerate 1,3-bisphosphate + NADH; tissue heart; rate law Michaelis-Menten; pH 7.2, 38 °C; Vmax 0.00535 ± 0.0004783 M s^-1, Km(Phosphate) 0.00142 M, concentration(D-Glyceraldehyde 3-phosphate) 3.6e-05 M
Saccharomyces cerevisiae: glyceraldehyde-3-phosphate dehydrogenase (phosphorylating) (EC 1.2.1.12), TDH2 (P00358), TDH3 (P00359), TDH1 (P00360). Source: The cytosolic and glycosomal glyceraldehyde-3-phosphate dehydrogenase from Trypanosoma brucei. Kinetic properties and comparison with homologous enzymes (PMID 2040304).
  - NADH + Glycerate 1,3-bisphosphate + H+ => Phosphate + NAD+ + D-Glyceraldehyde 3-phosphate; pH 7.6, 25 °C; concentration(NADH) 0 to 0.0004 M, Km(NADH) 5.9e-05 ± 4e-06 M, concentration(Glycerate 1,3-bisphosphate) 0.001 to 0.002 M, Vmax 0.0006167 ± 6.667e-05 katal g^-1, Km(Glycerate 1,3-bisphosphate) 5e-05 ± 6e-06 M
Saccharomyces cerevisiae: glyceraldehyde-3-phosphate dehydrogenase (phosphorylating) (EC 1.2.1.12), TDH2 (P00358), TDH3 (P00359), TDH1 (P00360). Source: An examination of the role of arginine residues in the functioning of D-glyceraldehyde-3-phosphate dehydrogenase (PMID 2669976).
  - Phosphate + D-Glyceraldehyde 3-phosphate + NAD+ => Glycerate 1,3-bisphosphate + H+ + NADH; pH 8.3, 20 °C; concentration(Phosphate) 0.0001 to 0.005 M, concentration(D-Glyceraldehyde 3-phosphate) 0.001 M, concentration(NAD+) 0.001 M, Km(Phosphate) 0.00163 ± 0.00015 M
Saccharomyces cerevisiae: glyceraldehyde-3-phosphate dehydrogenase (phosphorylating) (EC 1.2.1.12), TDH2 (P00358), TDH1 (P00360), TDH3 (P00359). Source: An examination of the role of arginine residues in the functioning of D-glyceraldehyde-3-phosphate dehydrogenase (PMID 2669976).
  - Phosphate + D-Glyceraldehyde 3-phosphate + NAD+ => H+ + Glycerate 1,3-bisphosphate + NADH; pH 8.3, 20 °C; concentration(NAD+) 0.001 M, concentration(Arsenate) 3e-05 to 0.0033 M, Km(Arsenate) 0.00014 ± 7e-06 M, concentration(D-Glyceraldehyde 3-phosphate) 0.001 M
Saccharomyces cerevisiae: glyceraldehyde-3-phosphate dehydrogenase (phosphorylating) (EC 1.2.1.12), TDH3 (P00359), TDH2 (P00358), TDH1 (P00360). Source: An examination of the role of arginine residues in the functioning of D-glyceraldehyde-3-phosphate dehydrogenase (PMID 2669976).
  - Phosphate + NAD+ + D-Glyceraldehyde 3-phosphate => Glycerate 1,3-bisphosphate + H+ + NADH; rate law Competitive inhibition; pH 8.3, 20 °C; Ki(NADH) 0.000277 ± 3e-05 M, concentration(D-Glyceraldehyde 3-phosphate) 0.001 M, concentration(NADH) 0.00012 M, concentration(NAD+) 9.4e-05 to 0.001 M
Saccharomyces cerevisiae: glyceraldehyde-3-phosphate dehydrogenase (phosphorylating) (EC 1.2.1.12), TDH1 (P00360), TDH2 (P00358), TDH3 (P00359). Source: The cytosolic and glycosomal glyceraldehyde-3-phosphate dehydrogenase from Trypanosoma brucei. Kinetic properties and comparison with homologous enzymes (PMID 2040304).
  - NAD+ + Phosphate + D-Glyceraldehyde 3-phosphate => Glycerate 1,3-bisphosphate + NADH + H+; pH 7.6, 25 °C; Km(D-Glyceraldehyde 3-phosphate) 0.00021 ± 3e-05 M, concentration(NAD+) 0 to 0.002 M, concentration(Phosphate) 0.01 M, concentration(D-Glyceraldehyde 3-phosphate) 0 to 0.00078 M, Vmax 0.00165 ± 0.0003 katal g^-1, Km(NAD+) 9e-05 ± 9e-06 M
Saccharomyces cerevisiae: glyceraldehyde-3-phosphate dehydrogenase (phosphorylating) (EC 1.2.1.12), TDH1 (P00360), TDH2 (P00358), TDH3 (P00359). Source: An examination of the role of arginine residues in the functioning of D-glyceraldehyde-3-phosphate dehydrogenase (PMID 2669976).
  - NAD+ + D-Glyceraldehyde 3-phosphate + Phosphate => NADH + Glycerate 1,3-bisphosphate + H+; pH 8.3, 20 °C; concentration(NAD+) 9.4e-05 to 0.001 M, concentration(D-Glyceraldehyde 3-phosphate) 0.001 M, Km(NAD+) 9.7e-05 ± 2e-06 M
  - D-Glyceraldehyde 3-phosphate + Phosphate + NAD+ => NADH + H+ + Glycerate 1,3-bisphosphate; pH 8.3, 20 °C; concentration(D-Glyceraldehyde 3-phosphate) 0.001 M, concentration(NAD+) 0.001 M, concentration(Arsenate) 3e-05 to 0.0033 M, Km(Arsenate) 0.00031 ± 3e-05 M
Saccharomyces cerevisiae: glyceraldehyde-3-phosphate dehydrogenase (phosphorylating) (EC 1.2.1.12), TDH1 (P00360), TDH3 (P00359), TDH2 (P00358). Source: An examination of the role of arginine residues in the functioning of D-glyceraldehyde-3-phosphate dehydrogenase (PMID 2669976).
  - NAD+ + Phosphate + D-Glyceraldehyde 3-phosphate => H+ + Glycerate 1,3-bisphosphate + NADH; pH 8.3, 20 °C; Km(NAD+) 0.00058 ± 1e-05 M, concentration(D-Glyceraldehyde 3-phosphate) 0.001 M, concentration(NAD+) 9.4e-05 to 0.001 M
  - Phosphate + NAD+ + D-Glyceraldehyde 3-phosphate => NADH + Glycerate 1,3-bisphosphate + H+; rate law Competitive inhibition; pH 8.3, 20 °C; concentration(NAD+) 9.4e-05 to 0.001 M, concentration(NADH) 6e-05 M, concentration(D-Glyceraldehyde 3-phosphate) 0.001 M, Ki(NADH) 6e-05 ± 2e-06 M
  - NAD+ + Phosphate + D-Glyceraldehyde 3-phosphate => NADH + Glycerate 1,3-bisphosphate + H+; pH 8.3, 20 °C; concentration(NAD+) 0.001 M, concentration(D-Glyceraldehyde 3-phosphate) 0.001 M, concentration(Phosphate) 0.0001 to 0.005 M, Km(Phosphate) 0.001051 ± 5.9e-05 M
Spinacia oleracea: glyceraldehyde-3-phosphate dehydrogenase (NADP+) (phosphorylating) (EC 1.2.1.13), GAPA (P19866). Source: Coenzyme site-directed mutants of photosynthetic A4-GAPDH show selectively reduced NADPH-dependent catalysis, similar to regulatory AB-GAPDH inhibited by oxidized thioredoxin (PMID 15236965).
  - NADH + H+ + Glycerate 1,3-bisphosphate => Phosphate + D-Glyceraldehyde 3-phosphate + NAD+; rate law Ping Pong Bi Bi; recombinant; 25 °C; concentration(Glycerate 1,3-bisphosphate) 5e-05 to 0.004 M, kcat/Km(NADH) 3e+05 ± 9e+04 M^-1 s^-1, kcat 41 ± 12 s^-1, Km(Glycerate 1,3-bisphosphate) 1.2e-05 ± 4e-06 M, Km(NADH) 0.00014 ± 3.9e-05 M, concentration(NADH) 5e-06 to 0.00025 M
  - Glycerate 1,3-bisphosphate + NADH + H+ => NAD+ + Phosphate + D-Glyceraldehyde 3-phosphate
  - NADH + Glycerate 1,3-bisphosphate + H+ => NAD+ + D-Glyceraldehyde 3-phosphate + Phosphate
  - Glycerate 1,3-bisphosphate + H+ + NADH => Phosphate + NAD+ + D-Glyceraldehyde 3-phosphate
Trichoderma koningii: glyceraldehyde-3-phosphate dehydrogenase (phosphorylating) (EC 1.2.1.12), gpd1 (P17729). Source: Two glyceraldehyde-3-phosphate dehydrogenase isozymes from the koningic acid (heptelidic acid) producer Trichoderma koningii (PMID 2226438).
  - Phosphate + NAD+ + D-Glyceraldehyde 3-phosphate => H+ + NADH + Glycerate 1,3-bisphosphate; pH 8.9, 25 °C; Km(NAD+) 1.4e-05 M, specific enz. activity 5.5e-07 katal l^-1, Km(Phosphate) 0.0002 M, concentration(D-Glyceraldehyde 3-phosphate) 0.0001 to 0.001 M, concentration(NAD+) 0.001 M, Km(D-Glyceraldehyde 3-phosphate) 0.00054 M
  - NAD+ + D-Glyceraldehyde 3-phosphate + Phosphate => H+ + NADH + Glycerate 1,3-bisphosphate; inhibited by Koningic acid; concentration(NAD+) 0.003 M, concentration(Koningic acid) 0.0001 to 0.001 M, specific enz. activity 1.667e-06 katal l^-1, rate const. 0.11 M^-1 s^-1
Trichoderma koningii: glyceraldehyde-3-phosphate dehydrogenase (phosphorylating) (EC 1.2.1.12), gpd2 (P17730). Source: Two glyceraldehyde-3-phosphate dehydrogenase isozymes from the koningic acid (heptelidic acid) producer Trichoderma koningii (PMID 2226438).
  - NAD+ + Phosphate + D-Glyceraldehyde 3-phosphate => NADH + H+ + Glycerate 1,3-bisphosphate; pH 8.9, 25 °C; Km(Phosphate) 0.0002 M, Km(NAD+) 4.6e-05 M, specific enz. activity 5.5e-07 katal l^-1, concentration(NAD+) 0.001 M, concentration(D-Glyceraldehyde 3-phosphate) 0.0001 to 0.001 M, Km(D-Glyceraldehyde 3-phosphate) 0.00033 M
  - NAD+ + Phosphate + D-Glyceraldehyde 3-phosphate => Glycerate 1,3-bisphosphate + H+ + NADH; inhibited by Koningic acid; rate const. 18.2 M^-1 s^-1, concentration(NAD+) 0.003 M, specific enz. activity 1.667e-06 katal l^-1, concentration(Koningic acid) 0.0001 to 0.001 M
Trypanosoma brucei: glyceraldehyde-3-phosphate dehydrogenase (phosphorylating) (EC 1.2.1.12), P10097. Source: The cytosolic and glycosomal glyceraldehyde-3-phosphate dehydrogenase from Trypanosoma brucei. Kinetic properties and comparison with homologous enzymes (PMID 2040304).
  - Phosphate + NAD+ + D-Glyceraldehyde 3-phosphate => NADH + Glycerate 1,3-bisphosphate + H+; pH 7.6, 25 °C; concentration(Phosphate) 0.01 M, concentration(NAD+) 5e-06 to 0.002 M, Km(D-Glyceraldehyde 3-phosphate) 0.00017 ± 1e-05 M, Km(NAD+) 4e-05 ± 2e-05 M, Vmax 0.0045 ± 0.001 katal g^-1, concentration(D-Glyceraldehyde 3-phosphate) 3e-05 to 0.0012 M
  - H+ + Glycerate 1,3-bisphosphate + NADH => D-Glyceraldehyde 3-phosphate + Phosphate + NAD+; pH 7.6, 25 °C; concentration(NADH) 4e-06 to 0.0004 M, Vmax 0.002633 ± 0.0007667 katal g^-1, concentration(Glycerate 1,3-bisphosphate) 2e-05 to 0.001 M, Km(Glycerate 1,3-bisphosphate) 0.00014 ± 1e-05 M, Km(NADH) 7e-06 ± 4e-06 M
Trypanosoma brucei: glyceraldehyde-3-phosphate dehydrogenase (phosphorylating) (EC 1.2.1.12), P22512. Source: The cytosolic and glycosomal glyceraldehyde-3-phosphate dehydrogenase from Trypanosoma brucei. Kinetic properties and comparison with homologous enzymes (PMID 2040304).
  - Phosphate + D-Glyceraldehyde 3-phosphate + NAD+ => H+ + Glycerate 1,3-bisphosphate + NADH; pH 7.6, 25 °C; Km(D-Glyceraldehyde 3-phosphate) 0.00015 ± 6e-05 M, concentration(NAD+) 5e-06 to 0.002 M, concentration(Phosphate) 0.01 M, Km(NAD+) 0.00045 ± 0.00018 M, Vmax 0.0049 ± 0.0009834 katal g^-1, concentration(D-Glyceraldehyde 3-phosphate) 3e-05 to 0.0012 M
  - NADH + H+ + Glycerate 1,3-bisphosphate => NAD+ + Phosphate + D-Glyceraldehyde 3-phosphate; pH 7.6, 25 °C; Vmax 0.003333 ± 0.001 katal g^-1, concentration(NADH) 4e-06 to 0.0004 M, Km(NADH) 2e-05 ± 9e-06 M, Km(Glycerate 1,3-bisphosphate) 0.0001 ± 6e-05 M, concentration(Glycerate 1,3-bisphosphate) 2e-05 to 0.001 M
  - Phosphate + D-Glyceraldehyde 3-phosphate + NAD+ => NADH + H+ + Glycerate 1,3-bisphosphate; inhibited by Pentalenolactone; IC50(Pentalenolactone) 5e-07 M, concentration(D-Glyceraldehyde 3-phosphate) 0.0008 M, concentration(Phosphate) 0.01 M, concentration(Pentalenolactone) 2e-06 M, concentration(NAD+) 0.0024 M